MNXR96800: N-carbamoylputrescine amidase

Reaction: putrescine + CO2 + NH4(+) = N-carbamoylputrescine + 2 H(+) + H2O
Mass and charge balanced.
EC numbers: 3.5.1.53 (N-carbamoylputrescine amidase)

The same reaction in each source database:
- BiGG CMPA (N-carbamoylputrescine amidase): CO2 CO2 + Ammonium + Putrescine = H2O H2O + H+ + N-Carbamoylputrescine
- BiGG CMPA_1 (N-carbamoylputrescine amidase): CO2 CO2 + Ammonium + Putrescine = 2 H+ + H2O H2O + N-Carbamoylputrescine
- KEGG R01152 (N-carbamoylputrescine amidohydrolase): N-Carbamoylputrescine + H2O <=> Putrescine + CO2 + Ammonia
- MetaCyc N-CARBAMOYLPUTRESCINE-AMIDASE-RXN: 2 H+ + N-carbamoylputrescine + H2O => putrescine + CO2 + ammonium
- Rhea 22284: N-carbamoylputrescine + H2O + 2 H(+) = putrescine + NH4(+) + CO2
- SABIO-RK 1393: H2O + N-Carbamoylputrescine = CO2 + NH3 + Putrescine
- ModelSEED rxn00853 (N-Carbamoylputrescine amidohydrolase; N-carbamoylputrescine amidase; N-carbamoylputrescine amidohydrolase; NCP; R01152; carbamoylputrescine hydrolase): H2O + 2 H+ + N-Carbamoylputrescine = CO2 + NH3 + Putrescine
- ModelSEED rxn35372 (N-carbamoylputrescine amidase; N-Carbamoylputrescine amidohydrolase; N-carbamoylputrescine amidohydrolase; NCP; R_CMPA; carbamoylputrescine hydrolase): H2O + 2 H+ + N-Carbamoylputrescine = CO2 + NH3 + Putrescine
- VMH NCPTRCA: 2 h + Water + N-Carbamoylputrescine => Ammonium + Carbon dioxide + Putrescine
